A KEGG ortholog group

Reactions catalysed:
  UDP-N-acetyl-D-galactosamine + G13197 <=> UDP + G13198 (R12819)

Pathways:
  Teichoic acid biosynthesis (map00552)

Functional classification:
  KEGG Orthology (KO) > Brite Hierarchies > Protein families: metabolism > Glycosyltransferases
  Glycosyltransferases > Polysaccharide > Bacterial polysaccharide (excluding LPS)
  Glycosyltransferase reactions [br08203.html] > N-Acetylgalactosaminyltransferase reactions

The ortholog described above: teichoic acid N-acetylgalactosaminyltransferase
KEGG ortholog K25652
EC: 2.4.1.-

Cross-references:
  COG: COG0463
  CAZy: GT2

References:
  Denapaite D et al. Biosynthesis of teichoic acids in Streptococcus pneumoniae and closely related species: lessons from genomes. Microb Drug Resist 18:344-58 (2012) doi:10.1089/mdr.2012.0026
